# N1a-N1b:*-C7a:C1c-C1c
KEGG reaction class RC00745 (atom-type changes at the reaction centre, the different atoms and the matched atoms)

Substrate-product pairs:
  L-Leucine / N(alpha)-Benzyloxycarbonyl-L-leucine
  L-Threonine / L-Threonylcarbamoyladenylate
  7-[(3S)-3-Amino-3-(methoxycarbonyl)propyl]wyosine in tRNA(Phe) / Wybutosine in tRNA(Phe)

Reactions:
  N(alpha)-Benzyloxycarbonyl-L-leucine + H2O <=> Benzyl alcohol + CO2 + L-Leucine (R02552)
  L-Threonine + ATP + HCO3- + H+ <=> L-Threonylcarbamoyladenylate + Diphosphate + H2O (R10463)
  7-[(3S)-3-Amino-3-(methoxycarbonyl)propyl]wyosine in tRNA(Phe) + S-Adenosyl-L-methionine + CO2 <=> Wybutosine in tRNA(Phe) + S-Adenosyl-L-homocysteine (R10587)

Orthologs:
  L-threonylcarbamoyladenylate synthase [EC:2.7.7.87] (K07566)
  tRNA wybutosine-synthesizing protein 4 [EC:2.1.1.290 2.3.1.231] (K15451)
